UCK2 (uridine-cytidine kinase 2)
Signalling relations curated in SPIKE. Organism: Homo sapiens.

Interacts with: TSC22D1 (Y2H) [PMID 17145710]; FYN (IP) [PMID 16713569]; NEK6 (Y2H) [PMID 17145710]